Ladostigil tartrate (USAN)
KEGG drug D03239

Properties
Formula: (C16H20N2O2)2. C4H6O6
Exact mass: 694.3214
Mol weight: 694.77

Efficacy
Dementia therapeutic agent, Neuroprotectant, Acetylcholinesterase inhibitor, Monoamine oxidase (MAO) inhibitor

Targets
ACHE
BCHE
MAO

Pathways of the targets
Cholinergic synapse (hsa04725)
Serotonergic synapse (hsa04726)
Dopaminergic synapse (hsa04728)

Class
Neuropsychiatric agent
DG01568  MAO inhibitor
DG01519  Non-selective monoamine oxidase inhibitor
DG01595  Cholinesterase inhibitor
DG01593  Acetylcholinesterase inhibitor

Classification
Drug groups > Neuropsychiatric agent > DG01568  MAO inhibitor > DG01519  Non-selective monoamine oxidase inhibitor
Drug groups > Neuropsychiatric agent > DG01595  Cholinesterase inhibitor > DG01593  Acetylcholinesterase inhibitor
Target-based classification of drugs > Enzymes > Oxidoreductases (EC1) > Amine oxidases > MAO
Target-based classification of drugs > Enzymes > Hydrolases (EC3) > Carboxylic-ester hydrolases > ACHE
Target-based classification of drugs > Enzymes > Hydrolases (EC3) > Carboxylic-ester hydrolases > BCHE

Comment
Treatment of Alzheimer's disease

Cross-references
CAS: 209394-46-7
PubChem: 17397392
LigandBox: D03239
